Characterizing the Long Non-Coding RNA Profile of Endometrial Mesenchymal Stem/Stromal Cell-Derived Extracellular Vesicles and Their Anti-Inflammatory Role in Osteoarthritis
Characterizing the Long Non-Coding RNA Profile of Endometrial Mesenchymal Stem/Stromal Cell-Derived Extracellular Vesicles and Their Anti-Inflammatory Role in Osteoarthritis. Cole Conforti, et al. Int J Mol Sci. 2025 Nov;26(21). PMC12609597, F4

Reactome analysis of 23 lncRNAs unquely or highly present in CD146Low eMSC-EVs showed their involvement in the regulation of ten gene or miRNA groups related to cell proliferation, osteogenesis, inflammation, regulation of stem cells, cell cycle, apoptosis, EGR1, MYC, E2F1, NFKB1, TP53, hsa-mir-379 cluster, and mir-154 (red spots: lncRNA detected in CD146Low eMSC-EVs, gray spots: genes related to pathways, black spots with yellow highlight: genes related to the pathway that are affected by lncRNAs detected)

Possible Homo sapiens genes, matched automatically to the figure's text: EGR1, NFKB1, TP53, E2F1, MYC
